Schematic model of possible signalling events involved in the upregulation of TGFB1 expression by LTBP-2
A Central Bioactive Region of LTBP-2 Stimulates the Expression of TGF-β1 in Fibroblasts via Akt and p38 Signalling Pathways. Mohamed A. Sideek, et al. Int J Mol Sci. 2017 Oct;18(10):2114. PMC5666796, F9

Schematic model of possible signalling events involved in the upregulation of TGF-β1 expression by LTBP-2. LTBP-2 binds to an unidentified receptor (perhaps complexed with αVβ3 integrin and enhanced by binding to cell surface heparan sulphate proteoglycans (HSPGs)) and induces the phosphorylation of Akt and p38β MAPK pathways. The inhibition of either pathway inhibits TGF-β1 expression and secretion. The precise mechanisms remain to be elucidated, but in other systems blocking p38 MAPK has been shown to inhibit TGFB1 gene transcription and blocking Akt pathways can inhibit TGF-β1 transcription and/or translation. Arrows indicate positive (stimulatory) effects. The inhibitors used to specifically block respective signalling molecules are also depicted.

Text mining of the figure suggests these Homo sapiens genes: F2, LTBP2, F3
